Diazinon
Oryzias latipes, Comparative Toxicogenomics Database, MeSH D003976

Diazinon affects the expression of mRNA:
- RPL3, RPS17 (PMID 17474016)

Diazinon results in decreased expression of mRNA:
- TH (PMID 11757738)

Interactions in context:
- Diazinon results in decreased expression of and results in decreased activity of TH protein (PMID 11757738)

Effects on cell and tissue processes:
- [Diazinon affects the susceptibility to Testosterone] which results in increased negative regulation of intracellular estrogen receptor signaling pathway, in Tissues (PMID 28728110)
- Diazinon results in decreased oviposition, in Ovum (PMID 34725835)
- Diazinon results in decreased swimming behavior (PMID 34725835)
